A compound

Properties
- Formula: C22H30N6O4S
- Exact mass: 474.2049
- Mol weight: 474.58

Name of this compound: Sildenafil
KEGG compound C07259

Comment
- Same as: D08514

Cross-references
- CAS: 139755-83-2
- PubChem: 9468
- ChEBI: 9139
- PDB-CCD: VIA[PDBj]
- J-GLOBAL: J897.167F
